Spermidine biosynthesis in Salmonella paratyphi B (strain ATCC BAA-1250 / SPB7)

Class: Amine and polyamine biosynthesis

Sub-pathway: spermidine from putrescine
Step 1 of 1: Polyamine aminopropyltransferase, gene speE (SPAB_00205), UniProt A9MZR2, EC 2.5.1.16
  S-adenosyl 3-(methylsulfanyl)propylamine + putrescine = S-methyl-5'-thioadenosine + spermidine + H(+) [RHEA:12721]
  Location: Cytoplasm
  Evidence for the pathway: by sequence model
